TRNA-queuosine biosynthesis in Coxiella burnetii (strain CbuG_Q212) (Coxiella burnetii (strain Q212))

Class: tRNA modification

Member: S-adenosylmethionine:tRNA ribosyltransferase-isomerase, gene queA (CbuG_0808), UniProt B6IZS2, EC 2.4.99.17
  7-aminomethyl-7-carbaguanosine(34) in tRNA + S-adenosyl-L-methionine = epoxyqueuosine(34) in tRNA + adenine + L-methionine + 2 H(+) [RHEA:32155]
  Location: Cytoplasm
  Evidence for the pathway: by sequence model
Member: NADPH-dependent 7-cyano-7-deazaguanine reductase, gene queF (CbuG_1864), UniProt B6J2N7, EC 1.7.1.13
  7-aminomethyl-7-carbaguanine + 2 NADP(+) = 7-cyano-7-carbaguanine + 2 NADPH + 3 H(+) [RHEA:13409]
  Location: Cytoplasm
  Evidence for the pathway: by sequence model
